HSP90B1 (heat shock protein 90kDa beta (Grp94), member 1)
Signalling relations curated in SPIKE. Organism: Homo sapiens.

- Member of: HSP90 (family)
- Upstream: HIF1A/ARNT regulates (effect not stated) HSP90B1 by transcription regulation [Paris 2005, PMID 15620698]
- Interacts with: HSPA9 (IP) [PMID 16189514]; MAPK6 (Y2H) [PMID 20936779]; CSNK2A2 (IP) [PMID 16189514]; FANCC (IP) [PMID 9596688, 16189514]; EIF2AK3 (Y2H) [PMID 17145710]; H2AX (IP) [PMID 20000738]; TNFRSF1B (Y2H) [PMID 14743216, 17145710]; TLR2 (IP) [PMID 16189514]; CSNK2A1 [PMID 11557039]